EC 3.4.22.15: cathepsin L (BRENDA) (part 18 of 22)

Post-translational modification (continued):
- proteolytic modification (the protein deduced from full-length DNA comprises 334 amino acid residues, containing a typical signal sequence, N-terminal 17 residues, propeptide 96 residues and the sequence of the mature cathepsin L 221 residues); Rattus norvegicus [Ishidoh 1987]
- proteolytic modification the proenzyme performs autocatalytic cleavage resulting in the mature enzyme; Homo sapiens [Sosnowski 2016]
- side-chain modification (precursor and mature enzyme are N-glycosylated with high-mannose-type oligosaccharides); Rattus norvegicus [Nishimura 1988]
- side-chain modification (two potential N-glycosylation sites, Asn108 and Asn155, in the heavy chain); Rattus norvegicus [Ishidoh 1987]

Variants:
- cathepsin L inhibition by siRNA triggers autophagy; Homo sapiens [Zheng 2008]
- cathepsin L knock-out mice show major decreases in adrenocorticotropic hormone, beta-endorphin, and alpha-melanocyte stimulating hormone in pituitary, accompanied by increased levels of proopiomelanocortin; Mus musculus [Funkelstein 2008]
- constitutive cardiac over-expression in mice attenuates the hypertropic response, markedly reduces apoptosis, and fibrosis. Cardiac function is also preserved in hearts with increased cathepsin L levels in response to hypertropic stimuli, associated with attenuation of the Akt/GSK3beta signaling cascade; Homo sapiens [Tang 2009]
- construction of cell lines with reduced expression of cathepsin L by stable transfection of H-59 cells with a plasmid expressing an antisense fragment of mouse cathepsin L cDNA. Transfected cells show a loss of IGF-I-induced receptor phosphorylation and Shc recruitment, reduced IGF-I (but not IGFII)-induced cellular proliferation and migration, decreased anchorage-independent growth and reduced plasma membrane levels of IGF type I receptor. Changes result in apoptosis in vivo and an impaired ability to form liver metastases; Mus musculus [Navab 2008]
- expression of the mature protein, amino acids 92-518, does not give an active protein. A protein fragment, amino acids 92-518, does not display proteolytic activity. A fragment including the propeptide, amino acids 30-518, displays proteolytic activity on azocasein and fibronectin and can be processed to the active mature protein; Clostridioides difficile [ChapetonMontes 2011]
- knock-down of cathepsin L by siRNA results in a marked decrease in the level of the processed form of heparanase by 65%. Cathepsin L knock-out fibroblasts express high levels of the full-length 65-kDa proheparanase and display almost no heparanase enzymatic activity; Homo sapiens [Abboud-Jarrous 2008]
- mice lacking the activity of cathepsin B, cathepsin L, or cathepsin S are similar to wild-type in their ability to control the growth and dissemination of Mycobacterium tuberculosis; Mus musculus [Nepal 2008]
- mutant C25S/S24A/W26Y/M161L/D162N/G164A/V165M plus 173ESTESDNN180 to ISNNQ and mutant C25S/S24A/W26Y/M161L/D162N/G164A/V165M/E159S/D160S plus 173ESTESDNN180 to ISNNQ and mutant C25S/S24A/W26Y/M161L/D162N/G164A/V165M/E159S/D160S/E153S/P154S plus 173ESTESDNN180 to ISNNQ increasingly match the features that are unique silicatein alpha. The additional mutations on mutant C25S/S24A/W26Y of cathepsin L to further increase its resemblance to silicatein alpha do not significantly increase the ability to condense silica; Homo sapiens [Fairhead 2008c]
- the CTSL polymorphism C143T in exon 5 is associated with average daily gain, weight of lean cuts (LC) and back fat thickness estimated breeding values; Sus scrofa [Fontanesi 2010]
- A205L (mutant shows an effective cathepsin K-like preference for Leu and Pro); Homo sapiens [Lecaille 2007]
- C25A (inactive); Homo sapiens [Adams-Cioaba 2011]
- C25S (mutant constructed to confer silica condensing activity to cathepsin L. Mutation does not display significant condensing activity); Homo sapiens [Fairhead 2008c]
- C25S site-directed mutagenesis, almost inactive mutant that still performs autocatalytic cleavage; Homo sapiens [Sosnowski 2016]
- C25S/S24A/W26Y (mutant constructed to confer silica condensing activity to cathepsin L. Mutant displays significant condensing activity); Homo sapiens [Fairhead 2008c]
- C25S/S24A/W26Y/M161L/D162N/G164A/V165M (mutant constructed to confer silica condensing activity to cathepsin L. Mutant displays significant condensing activity, but less than mutant C25S/S24A/W26Y); Homo sapiens [Fairhead 2008c]
- G139R (2fold decrease in binding affinity to the inhibitory fragment p41 of major histocompatibility complex class II-associated invariant chain); Homo sapiens [Mihelic 2008]
- G139R (KI-value increased compared to wild-type); Homo sapiens [Mihelic 2008]
- L67Y/A205L (mutation induces a switch of the enzymatic specificity toward small selective inhibitors and peptidyl substrates); Homo sapiens [Lecaille 2007]
- L69W (isoform CatL5 mutant, compared to the wild type enzyme the mutant has a higher efficiency of cleavage (kcat) against tosyl-Gly-L-Pro-L-Arg-7-amido-4-methylcoumarin); Fasciola hepatica [Norbury 2011]
- T223V (the mutation removes the potential glycosylation site); Homo sapiens [Fairhead 2008a]
- T223V the mutation removes the potential glycosylation site and shows reduced enzyme activity; Homo sapiens [Fairhead 2008b]
- T223V/C138S (the mutations prevent catalytic activity); Homo sapiens [Fairhead 2008a]
- T223V/C138S/K99A/K104A (the mutations disrupt the putative heparin binding site); Homo sapiens [Fairhead 2008a]
- T223V/DELTAE286-E289 the mutation shows reduced enzyme activity; Homo sapiens [Fairhead 2008b]
- T223V/DELTAE286-N293 the mutation shows reduced enzyme activity; Homo sapiens [Fairhead 2008b]
- T223V/M274L/D275N/G277A/V278M the mutation shows reduced enzyme activity; Homo sapiens [Fairhead 2008b]

Subunits:
- peptide mass fingerprinting analysis; Haliotis discus hannai [Shen 2015]
- secondary structure; Gallus gallus [Dufour 1988]
- the active 32-kDa form is not derived from the extracellular processing of 41-kDa procathepsin L by surface activators. With leupeptin treatment, at least five bands are visible in zymography, two 32- and 34-kDa forms with strong activities and three 28.5-, 37-, and 39-kDa forms with faint activities; Homo sapiens [BRENDA reference 755110]
- three forms of molecular weight of 34, 32, and 28 kD, respectively, SDS-PAGE; Cricetulus griseus [Luo 2019]
- x * 14000 + x * 26000, SDS-PAGE under reducing conditions; Papio ursinus [Coetzer 1995]
- x * 14000 + x * 32000, under reducing conditions detection of three bands, SDS PAGE under non-reducing conditions; Homo sapiens [Ogrinc 1993]
- x * 18941, heavy chain, + x * 5056, light chain, SDS-PAGE; Rattus norvegicus [Towatari 1988]
- x * 22161, calculation from nucleotide sequence; Paramecium tetraurelia [V÷lkel 1996]
- x * 22500, ion-spray mass spectrometry; Paramecium tetraurelia [V÷lkel 1996]
- x * 23000-24000, SDS-PAGE; Rattus norvegicus [Kirschke 1977]
- x * 23400, mature isoform CATL-1, calculated from amino acid sequence; Triatoma brasiliensis [Waniek 2012]
- x * 23668, calculation from amino acid composition; Gallus gallus [Dufour 1987]
- x * 23700, mature isoform CATL-2, calculated from amino acid sequence; Triatoma brasiliensis [Waniek 2012]
- x * 23800, mature enzyme, calculated from amino acid sequence; Clonorchis sinensis [Li 2012]
- x * 24000 + x * 30000, SDS-PAGE under reducing conditions; Cyprinus carpio [Aranishi 1997]
- x * 24000, SDS-PAGE; Dosidicus gigas [Cardenas-Lopez 2009]
- x * 24000, SDS-PAGE, mature protein; Theromyzon tessulatum [Lefebvre 2008]
- x * 24000, calculated; Manduca sexta [Serbielle 2009]
- x * 24300, calculation from nucleotide sequence; Schistosoma mansoni [Michel 1995]
- x * 25000 + x * 5000, SDS-PAGE; Rattus norvegicus [Ishidoh 1987]
- x * 27000, SDS-PAGE under reducing conditions; Gallus gallus [Dufour 1987]
- x * 27000-29000, SDS-PAGE, enzyme from pituitary gland; Homo sapiens [Hook 2009]
- x * 28000-28500, SDS-PAGE, x * 36700, proenzyme, sequence calculation; Haliotis discus hannai [Shen 2015]
- x * 30000, SDS-PAGE; Decapterus maruadsi [Zhong 2012]
- x * 31000, SDS-PAGE; Homo sapiens [Ohashi 2003]
- x * 32000, SDS-PAGE of partially matured protein, x * 24000, calculated for mautre protein; Toxoplasma gondii [Huang 2009]
- x * 32000, extracellular form, SDS-PAGE, x * 34000, intracellular form, SDS-PAGE, x * 41000, pro-cathepsin L, SDS-PAGE; Homo sapiens [BRENDA reference 755110]
- x * 36800, precursor of isoform CATL-1, SDS-PAGE; Triatoma brasiliensis [Waniek 2012]
- x * 37100, precursor of isoform CATL-2, SDS-PAGE; Triatoma brasiliensis [Waniek 2012]
- x * 37650, calculated from amino acid sequence; Cristaria plicata [Hu 2014]
- x * 38100, calculated; Ictalurus punctatus [Yeh 2009]
- x * 38300, deglycosylated pro-form, SDS-PAGE; Fasciola gigantica [Sansri 2013]
- x * 39340, pro-enzyme, calculated from amino acid sequence; Clonorchis sinensis [Li 2012]
- x * 40700, activated mature enzyme in glycosylated form, SDS-PAGE; Fasciola gigantica [Sansri 2013]
- x * 41300, calculated, including hexahistidine tag, x * 41000, SDS-PAGE; Clonorchis sinensis [Li 2009b]
- x * 41500, recombinant fusion protein, SDS-PAGE; Clonorchis sinensis [Li 2012]
- x * 45000, SDS-PAGE; Fasciola gigantica [Sansri 2015]
- x * 47600, glycosylated pro-form, SDS-PAGE; Fasciola gigantica [Sansri 2013]
- x * 50000, pro-cathepsin L, x * 25000, mature form, SDS-PAGE; Homo sapiens [Sullivan 2009]
- x * 61000, pro-enzyme fused to GST, SDS-PAGE; Patiria pectinifera [Lee 2012]
- x * 63000, SDS-PAGE; Apostichopus japonicus [Zhu 2008a]
- x * 68000, precursor, x * 61000, mature proetin, SDS-PAGE; Clostridioides difficile [Janoir 2007]
- x * 80000, precursor, x * 47000, mature form, SDS-PAGE; Clostridioides difficile [ChapetonMontes 2011]
- x * about 38000, pro-enzyme, SDS-PAGE; Fasciola hepatica, Fasciola gigantica [Norbury 2011]
- dimer (1 * 22000-25000 + 1 * 5000-7000, SDS-PAGE under reducing conditions); Homo sapiens, Rattus norvegicus, Bos taurus, Oryctolagus cuniculus, Ovis aries [Baricos 1988, Mason 1986a]
- dimer (1 * 25000 + 1 * 5000, the enzyme consists of a single chain form of 30000 Da and of a two-chain form, SDS-PAGE in presence of 2-mercaptoethanol); Rattus norvegicus [Bando 1986]
- dimer (1 * 25000 + 1 * 50000, SDS-PAGE under reducing conditions); Homo sapiens [Mason 1985]
- heterodimer (1 * 21000 + 1 * 5000, active form); Homo sapiens [Leto 2010]
- heterodimer (1 * 25000 + 1 * 5000, SDS-PAGE); Homo sapiens [Pietra 2014]
- monomer (1 * 30000, SDS-PAGE); Oncorhynchus keta [Yamashita 1990]
- monomer (1 * 30000, the enzyme consists of a single chain form of 30000 Da and of a two-chain form, SDS-PAGE in presence of 2-mercaptoethanol); Rattus norvegicus [Bando 1986]
- octamer (8 * 48000, SDS-PAGE and gel filtration); Spodoptera frugiperda [Johnson 2005]

Molecular weight:
- 14000 Da (x * 14000 + x * 26000, SDS-PAGE under reducing conditions); Papio ursinus [Coetzer 1995]
- 14000 Da (x * 14000 + x * 32000, under reducing conditions detection of three bands, SDS PAGE under non-reducing conditions); Homo sapiens [Ogrinc 1993]
- 18941 Da (x * 18941, heavy chain, + x * 5056, light chain, SDS-PAGE); Rattus norvegicus [Towatari 1988]
- 21000 Da (1 * 21000 + 1 * 5000, active form); Homo sapiens [Leto 2010]
- 22161 Da (x * 22161, calculation from nucleotide sequence); Paramecium tetraurelia [V÷lkel 1996]
- 22500 Da (x * 22500, ion-spray mass spectrometry); Paramecium tetraurelia [V÷lkel 1996]
- 23400 Da (x * 23400, mature isoform CATL-1, calculated from amino acid sequence); Triatoma brasiliensis [Waniek 2012]
- 23500 Da (gel filtration); Oryctolagus cuniculus [Maciewicz 1988a]
- 23668 Da (x * 23668, calculation from amino acid composition); Gallus gallus [Dufour 1987]
- 23700 Da (x * 23700, mature isoform CATL-2, calculated from amino acid sequence); Triatoma brasiliensis [Waniek 2012]
- 23790 Da (MALDI-TOF mass spectrometry); Dosidicus gigas [Cardenas-Lopez 2009]
- 23800 Da (x * 23800, mature enzyme, calculated from amino acid sequence); Clonorchis sinensis [Li 2012]
- 23900 Da (gel filtration); Oryctolagus cuniculus [Maciewicz 1985]
- 24000 Da (SDS-PAGE); Rattus norvegicus, Dosidicus gigas [Ohshita 2006, Cardenas-Lopez 2009]
- 24000 Da (gel filtration); Oryctolagus cuniculus [Okitani 1980]
- 24000 Da (x * 24000 + x * 30000, SDS-PAGE under reducing conditions); Cyprinus carpio [Aranishi 1997]
- 24000 Da (x * 24000, SDS-PAGE, mature protein); Theromyzon tessulatum [Lefebvre 2008]
- 24000 Da (x * 24000, calculated); Manduca sexta [Serbielle 2009]
- 24000 Da (x * 32000, SDS-PAGE of partially matured protein, x * 24000, calculated for mautre protein); Toxoplasma gondii [Huang 2009]
- 24300 Da (x * 24300, calculation from nucleotide sequence); Schistosoma mansoni [Michel 1995]
- 25000 Da (1 * 25000 + 1 * 5000, SDS-PAGE); Homo sapiens [Pietra 2014]
- 25000 Da (1 * 25000 + 1 * 5000, the enzyme consists of a single chain form of 30000 Da and of a two-chain form, SDS-PAGE in presence of 2-mercaptoethanol); Rattus norvegicus [Bando 1986]
- 25000 Da (1 * 25000 + 1 * 50000, SDS-PAGE under reducing conditions); Homo sapiens [Mason 1985]
- 25000 Da (mature form, SDS-PAGE, Western blot); Homo sapiens [Urbich 2008]
- 25000 Da (x * 25000 + x * 5000, SDS-PAGE); Rattus norvegicus [Ishidoh 1987]
- 25000 Da (x * 50000, pro-cathepsin L, x * 25000, mature form, SDS-PAGE); Homo sapiens [Sullivan 2009]
- 26000 Da (x * 14000 + x * 26000, SDS-PAGE under reducing conditions); Papio ursinus [Coetzer 1995]
- 27000 Da (SDS-PAGE); Mus musculus [Funkelstein 2008]
- 27000 Da (gel filtration); Paramecium tetraurelia [V÷lkel 1996]
- 27000 Da (mature cathepsin L, SDS-PAGE); Homo sapiens, Mus musculus [Fortenberry 2010, Beinfeld 2009]
- 27000 Da (x * 27000, SDS-PAGE under reducing conditions); Gallus gallus [Dufour 1987]
- 27000-29000 Da (SDS-PAGE, enzyme from pituitary gland); Homo sapiens [Hook 2009]
- 29000 Da (gel filtration); Oryctolagus cuniculus, Rattus norvegicus [Mason 1984, Reddy 1992]
- 29000 recombinant enzyme, SDS-PAGE; Homo sapiens [Fairhead 2008b]
- 30000 Da (1 * 30000, the enzyme consists of a single chain form of 30000 Da and of a two-chain form, SDS-PAGE in presence of 2-mercaptoethanol); Rattus norvegicus [Bando 1986]
- 30000 Da (SDS-PAGE); Hypophthalmichthys molitrix, Homo sapiens [Liu 2006b, Sever 2007]
- 30000 Da (gel filtration); Cyprinus carpio, Oncorhynchus keta [Aranishi 1997, Yamashita 1990]
- 30000 Da (mature form, SDS-PAGE, Western blot); Homo sapiens [Urbich 2008]
- 30000 Da (x * 30000, SDS-PAGE); Decapterus maruadsi [Zhong 2012]
- 31000 Da (pro-cathepsin L, SDS-PAGE); Homo sapiens [Fortenberry 2010]
- 31000 Da (x * 31000, SDS-PAGE); Homo sapiens [Ohashi 2003]
- 32000 Da (x * 14000 + x * 32000, under reducing conditions detection of three bands, SDS PAGE under non-reducing conditions); Homo sapiens [Ogrinc 1993]
- 32000 Da (x * 32000, SDS-PAGE of partially matured protein, x * 24000, calculated for mautre protein); Toxoplasma gondii [Huang 2009]
- 34000 Da; Agama stellio stellio [Al-Jassabi 2000]
- 34900 Da (gel filtration); Rattus norvegicus [Marks 1987]
- 35000 Da (gel filtration); Rattus norvegicus [Recklies 1985]
- 36800 Da (x * 36800, precursor of isoform CATL-1, SDS-PAGE); Triatoma brasiliensis [Waniek 2012]
- 37000 Da (the enzyme exists in a 37000 Da form and a 26000 Da form, gel filtration); Papio ursinus [Coetzer 1995]
- 37100 Da (x * 37100, precursor of isoform CATL-2, SDS-PAGE); Triatoma brasiliensis [Waniek 2012]
- 37650 Da (x * 37650, calculated from amino acid sequence); Cristaria plicata [Hu 2014]
- 38100 Da (x * 38100, calculated); Ictalurus punctatus [Yeh 2009]
- 38300 Da (x * 38300, deglycosylated pro-form, SDS-PAGE); Fasciola gigantica [Sansri 2013]
- 39340 Da (x * 39340, pro-enzyme, calculated from amino acid sequence); Clonorchis sinensis [Li 2012]
- 40000 Da (gel filtration); Homo sapiens [Ogrinc 1993]
- 40000 Da (pro-cathepsin L, SDS-PAGE); Mus musculus [Beinfeld 2009]
- 405000 Da (gel filtration); Spodoptera frugiperda [Johnson 2005]
- 40700 Da (x * 40700, activated mature enzyme in glycosylated form, SDS-PAGE); Fasciola gigantica [Sansri 2013]
- 41000 Da (x * 41300, calculated, including hexahistidine tag, x * 41000, SDS-PAGE); Clonorchis sinensis [Li 2009b]
- 41300 Da (x * 41300, calculated, including hexahistidine tag, x * 41000, SDS-PAGE); Clonorchis sinensis [Li 2009b]
- 41500 Da (x * 41500, recombinant fusion protein, SDS-PAGE); Clonorchis sinensis [Li 2012]
- 42000 Da (pro-cathepsin L, SDS-PAGE); Homo sapiens [Klose 2010]
- 45000 Da (x * 45000, SDS-PAGE); Fasciola gigantica [Sansri 2015]
- 47000 Da (SDS-PAGE); Helicoverpa armigera [Liu 2006a]
- 47000 Da (x * 80000, precursor, x * 47000, mature form, SDS-PAGE); Clostridioides difficile [ChapetonMontes 2011]
- 47600 Da (x * 47600, glycosylated pro-form, SDS-PAGE); Fasciola gigantica [Sansri 2013]
- 48000 Da (SDS-PAGE); Spodoptera frugiperda [Johnson 2005]
- 50000 Da (1 * 25000 + 1 * 50000, SDS-PAGE under reducing conditions); Homo sapiens [Mason 1985]
- 50000 Da (x * 50000, pro-cathepsin L, x * 25000, mature form, SDS-PAGE); Homo sapiens [Sullivan 2009]
- 5056 Da (x * 18941, heavy chain, + x * 5056, light chain, SDS-PAGE); Rattus norvegicus [Towatari 1988]
- 60000 Da (SDS-PAGE); Homo sapiens [Puchi 2010]
- 61000 Da (x * 61000, pro-enzyme fused to GST, SDS-PAGE); Patiria pectinifera [Lee 2012]
- 61000 Da (x * 68000, precursor, x * 61000, mature proetin, SDS-PAGE); Clostridioides difficile [Janoir 2007]
- 62000 Da (recombinant GST-tagged pro-mature enzyme, SDS-PAGE); Misgurnus mizolepis [Ahn 2010]
- 63000 Da (x * 63000, SDS-PAGE); Apostichopus japonicus [Zhu 2008a]
- 68000 Da (x * 68000, precursor, x * 61000, mature proetin, SDS-PAGE); Clostridioides difficile [Janoir 2007]
- 80000 Da (x * 80000, precursor, x * 47000, mature form, SDS-PAGE); Clostridioides difficile [ChapetonMontes 2011]

References:
[Maciewicz 1988a] Maciewicz, R.A.; Etherington, D.J. A comparison of four cathepsins (B, L, N and S) with collagenolytic activity from rabbit spleen (1988), Biochem. J., 256, 433-440.
[Baricos 1988] Baricos, W.H.; Zhou, Y.; Mason, R.W.; Barrett, A.J. Human kidney cathepsins B and L. Characterization and potential role in degradation of glomerular basement membrane (1988), Biochem. J., 252, 301-304.
[Towatari 1988] Towatari, T.; Katunuma, N. Amino acid sequence of rat liver cathepsin L (1988), FEBS Lett., 236, 57-61.
[Dufour 1988] Dufour, E.; Dive, V.; Toma, F. Delineation of chicken cathepsin L secondary structure; relationship between pH dependence activity and helix content (1988), Biochim. Biophys. Acta, 955, 58-64.
[Nishimura 1988] Nishimura, Y.; Furuno, K.; Kato, K. Biosynthesis and processing of lysosomal cathepsin L in primary cultures of rat hepatocytes (1988), Arch. Biochem. Biophys., 263, 107-116.
[Ishidoh 1987] Ishidoh, K.; Towatari, T.; Imajoh, S.; Kawasaki, H.; Kominami, E.; Katunuma, N.; Suzuki, K. Molecular cloning and sequencing of cDNA for rat cathepsin L (1987), FEBS Lett., 223, 69-73.
[Marks 1987] Marks, N.; Berg, M.J. Rat brain cathepsin L: characterization and differentiation from cathepsin B utilizing opioid peptides (1987), Arch. Biochem. Biophys., 259, 131-143.
[Dufour 1987] Dufour, E.; Obled, A.; Valin, C.; Bechet, D.; Ribadeau-Dumas, B.; Huet, J.C. Purification and amino acid sequence of chicken liver cathepsin L (1987), Biochemistry, 26, 5689-5695.
[Mason 1986a] Mason, R.W. Species variants of cathepsin L and their immunological identification (1986), Biochem. J., 240, 285-288.
[Bando 1986] Bando, Y.; Kominami, E.; Katunuma, N. Purification and tissue distribution of rat cathepsin L (1986), J. Biochem., 100, 35-42.
[Maciewicz 1985] Maciewicz, R.A.; Etherington, D.J. Separation of cathepsins B, L, N and S from rabbit spleen (1985), Biochem. Soc. Trans., 13, 1169-1170.
[Recklies 1985] Recklies, A.D.; Mort, J.S. Rat mammary gland in culture secretes a stable high molecular weight form of cathepsin L (1985), Biochem. Biophys. Res. Commun., 131, 402-407.
[Mason 1985] Mason, R.W.; Green, G.D.J.; Barrett, A.J. Human liver cathepsin L (1985), Biochem. J., 226, 233-241.
[Mason 1984] Mason, R.W.; Taylor, M.A.J.; Etherington, D.J. The purification and properties of cathepsin L from rabbit liver (1984), Biochem. J., 217, 209-217.
[Aranishi 1997] Aranishi, F.; Ogata, H.; Hara, K.; Osatomi, K.; Ishihara, T.M. Purification and characterization of cathepsin L from hepatopancreas of carp Cyprinus carpio (1997), Comp. Biochem. Physiol. B, 118, 531-537.
[Okitani 1980] Okitani, A.; Matsukura, U.; Kato, H.; Fujimaki, M. Purification and some properties of a myofibrillar protein-degrading protease, cathepsin L, from rabbit skeletal muscle (1980), J. Biochem., 87, 1133-1143.
[Kirschke 1977] Kirschke, H.; Langner, J.; Wiederanders, B.; Ansorge, S.; Bohley, P. Cathepsin L. A new proteinase from rat-liver lysosomes (1977), Eur. J. Biochem., 74, 293-301.
[Coetzer 1995] Coetzer, T.H.T.; Dennehy, K.M.; Pike, R.N.; Dennison, C. Baboon (Papio ursinus) cathepsin L: purification, characterization and comparison with human and sheep cathepsin L (1995), Comp. Biochem. Physiol. B, 112, 429-439.
[Ogrinc 1993] Ogrinc, T.; Dolenc, I.; Ritonja, A.; Turk, V. Purification of the complex of cathepsin L and the MHC class II-associated invariant chain fragment from human kidney (1993), FEBS Lett., 336, 555-559.
[V÷lkel 1996] V÷lkel, H.; Kurz, U.; Linder, J.; Klumpp, S.; Gnau, V.; Jung, G.; Schultz, J.E. Cathepsin L is an intracellular and extracellular protease in Paramecium tetraurelia. Purification, cloning, sequencing and specific inhibition by its expressed propeptide (1996), Eur. J. Biochem., 238, 198-206.
[Reddy 1992] Reddy, C.K.; Dhar, S.C. Purification and characterization of collagenolytic property of renal cathepsin L from arthritic rat (1992), Int. J. Biochem., 24, 1465-1473.
[Michel 1995] Michel, A.; Ghoneim, H.; Resto, M.; Klinkert, M.Q.; Kunz, W. Sequence, characterization and localization of a cysteine proteinase cathepsin L in Schistosoma mansoni (1995), Mol. Biochem. Parasitol., 73, 7-18.
[Yamashita 1990] Yamashita, M.; Konagaya, S. Purification and characterization of cathepsin I from the white muscle of chum salmon, Oncorhynchus keta (1990), Comp. Biochem. Physiol. B, 96, 247-252.
[Al-Jassabi 2000] Al-Jassabi, S. Purification and characterization of cathepsin L from skeletal muscle of the lizard Agama stellio stellio (2000), Biochemistry (Moscow), 65, 959-962.
[Ohashi 2003] Ohashi, K.; Naruto, M.; Nakaki, T.; Sano, E. Identification of interleukin-8 converting enzyme as cathepsin L (2003), Biochim. Biophys. Acta, 1649, 30-39.
[Johnson 2005] Johnson, G.D.; Jiang, W. Characterization of cathepsin L secreted by Sf21 insect cells (2005), Arch. Biochem. Biophys., 444, 7-14.
[Fairhead 2008a] Fairhead, M.; Kelly, S.M.; van der Walle, C.F. A heparin binding motif on the pro-domain of human procathepsin L mediates zymogen destabilization and activation (2008), Biochem. Biophys. Res. Commun., 366, 862-867.
[Ohshita 2006] Ohshita, T.; Hiroi, Y. Cathepsin L plays an important role in the lysosomal degradation of L-lactate dehydrogenase (2006), Biosci. Biotechnol. Biochem., 70, 2254-2261.
[Liu 2006a] Liu, J.; Shi, G.P.; Zhang, W.Q.; Zhang, G.R.; Xu, W.H. Cathepsin L function in insect moulting: molecular cloning and functional analysis in cotton bollworm, Helicoverpa armigera (2006), Insect Mol. Biol., 15, 823-834.
[Liu 2006b] Liu, H.; Yin, L.; Zhang, N.; Li, S.; Ma, C. Purification and characterization of cathepsin L from the muscle of silver carp (Hypophthalmichthys molitrix) (2006), J. Agric. Food Chem., 54, 9584-9591.
[Sever 2007] Sever, S.; Altintas, M.M.; Nankoe, S.R.; Moeller, C.C.; Ko, D.; Wei, C.; Henderson, J.; del Re, E.C.; Hsing, L.; Erickson, A.; Cohen, C.D.; Kretzler, M.; Kerjaschki, D.; Rudensky, A.; Nikolic, B.; Reiser, J. Proteolytic processing of dynamin by cytoplasmic cathepsin L is a mechanism for proteinuric kidney disease (2007), J. Clin. Invest., 117, 2095-2104.
[Funkelstein 2008] Funkelstein, L.; Toneff, T.; Hwang, S.R.; Reinheckel, T.; Peters, C.; Hook, V. Cathepsin L participates in the production of neuropeptide Y in secretory vesicles, demonstrated by protease gene knockout and expression (2008), J. Neurochem., 106, 384-391.
[Fairhead 2008b] Fairhead, M.; van der Walle, C.F. The heavy-light chain loop of human cathepsin-L modulates its activity and stability (2008), Protein Pept. Lett., 15, 47-53.
[Lecaille 2007] Lecaille, F.; Chowdhury, S.; Purisima, E.; Broemme, D.; Lalmanach, G. The S2 subsites of cathepsins K and L and their contribution to collagen degradation (2007), Protein Sci., 16, 662-670.
[Zheng 2008] Zheng, X.; Chu, F.; Mirkin, B.L.; Sudha, T.; Mousa, S.A.; Rebbaa, A. Role of the proteolytic hierarchy between cathepsin L, cathepsin D and caspase-3 in regulation of cellular susceptibility to apoptosis and autophagy (2008), Biochim. Biophys. Acta, 1783, 2294-2300.
[Serbielle 2009] Serbielle, C.; Moreau, S.; Veillard, F.; Voldoire, E.; Bezier, A.; Mannucci, M.A.; Volkoff, A.N.; Drezen, J.M.; Lalmanach, G.; Huguet, E. Identification of parasite-responsive cysteine proteases in Manduca sexta (2009), Biol. Chem., 390, 493-502.
[Zhu 2008a] Zhu, B.W.; Zhao, L.L.; Sun, L.M.; Li, D.M.; Murata, Y.; Yu, L.; Zhang, L. Purification and characterization of a cathepsin L-like enzyme from the body wall of the sea cucumber Stichopus japonicus (2008), Biosci. Biotechnol. Biochem., 72, 1430-1437.
[Fairhead 2008c] Fairhead, M.; Johnson, K.A.; Kowatz, T.; McMahon, S.A.; Carter, L.G.; Oke, M.; Liu, H.; Naismith, J.H.; van der Walle, C.F. Crystal structure and silica condensing activities of silicatein alpha-cathepsin L chimeras (2008), Chem. Commun. (Camb. ), 15, 1765-1767.
[Lefebvre 2008] Lefebvre, C.; Vandenbulcke, F.; Bocquet, B.; Tasiemski, A.; Desmons, A.; Verstraete, M.; Salzet, M.; Cocquerelle, C. Cathepsin L and cystatin B gene expression discriminates immune coelomic cells in the leech Theromyzon tessulatum (2008), Dev. Comp. Immunol., 32, 795-807.
[Hook 2009] Hook, V.; Funkelstein, L.; Toneff, T.; Mosier, C.; Hwang, S.R. Human pituitary contains dual cathepsin L and prohormone convertase processing pathway components involved in converting POMC into the peptide hormones ACTH, alpha-MSH, and beta-endorphin (2009), Endocrine, 35, 429-437.
[Yeh 2009] Yeh, H.Y.; Klesius, P.H. Channel catfish, Ictalurus punctatus, cysteine proteinases: cloning, characterisation and expression of cathepsin H and L (2009), Fish Shellfish Immunol., 26, 332-338.
[Sullivan 2009] Sullivan, S.; Tosetto, M.; Kevans, D.; Coss, A.; Wang, L.; ODonoghue, D.; Hyland, J.; Sheahan, K.; Mulcahy, H.; OSullivan, J. Localization of nuclear cathepsin L and its association with disease progression and poor outcome in colorectal cancer (2009), Int. J. Cancer, 125, 54-61.
[Mihelic 2008] Mihelic, M.; Dobersek, A.; Guncar, G.; Turk, D. Inhibitory fragment from the p41 form of invariant chain can regulate activity of cysteine cathepsins in antigen presentation (2008), J. Biol. Chem., 283, 14453-14460.
[Abboud-Jarrous 2008] Abboud-Jarrous, G.; Atzmon, R.; Peretz, T.; Palermo, C.; Gadea, B.B.; Joyce, J.A.; Vlodavsky, I. Cathepsin L is responsible for processing and activation of proheparanase through multiple cleavages of a linker segment (2008), J. Biol. Chem., 283, 18167-18176.
[Nepal 2008] Nepal, R.M.; Vesosky, B.; Turner, J.; Bryant, P. DM, but not cathepsin L, is required to control an aerosol infection with Mycobacterium tuberculosis (2008), J. Leukoc. Biol., 84, 1011-1018.
[Urbich 2008] Urbich, C.; Dernbach, E.; Roessig, L.; Zeiher, A.M.; Dimmeler, S. High glucose reduces cathepsin L activity and impairs invasion of circulating progenitor cells (2008), J. Mol. Cell. Cardiol., 45, 429-436.
[Tang 2009] Tang, Q.; Cai, J.; Shen, D.; Bian, Z.; Yan, L.; Wang, Y.X.; Lan, J.; Zhuang, G.Q.; Ma, W.Z.; Wang, W. Lysosomal cysteine peptidase cathepsin L protects against cardiac hypertrophy through blocking AKT/GSK3beta signaling (2009), J. Mol. Med., 87, 249-260.
[Huang 2009] Huang, R.; Que, X.; Hirata, K.; Brinen, L.S.; Lee, J.H.; Hansell, E.; Engel, J.; Sajid, M.; Reed, S. The cathepsin L of Toxoplasma gondii (TgCPL) and its endogenous macromolecular inhibitor, toxostatin (2009), Mol. Biochem. Parasitol., 164, 86-94.
[Navab 2008] Navab, R.; Pedraza, C.; Fallavollita, L.; Wang, N.; Chevet, E.; Auguste, P.; Jenna, S.; You, Z.; Bikfalvi, A.; Hu, J.; OConnor, R.; Erickson, A.; Mort, J.S.; Brodt, P. Loss of responsiveness to IGF-I in cells with reduced cathepsin L expression levels (2008), Oncogene, 27, 4973-4985.
[Li 2009b] Li, Y.; Hu, X.; Liu, X.; Xu, J.; Hu, F.; Ma, C.; Yu, X. Molecular cloning and analysis of stage and tissue-specific expression of Cathepsin L-like protease from Clonorchis sinensis (2009), Parasitol. Res., 105, 447-452.
[Fontanesi 2010] Fontanesi, L.; Speroni, C.; Buttazzoni, L.; Scotti, E.; Costa, L.N.; Davoli, R.; Russo, V. Association between cathepsin L (CTSL) and cathepsin S (CTSS) polymorphisms and meat production and carcass traits in Italian Large White pigs (2010), Meat Sci., 85, 331-338.
[Ahn 2010] Ahn, S.J.; Sung, J.H.; Kim, N.Y.; Lee, A.R.; Jeon, S.J.; Lee, J.S.; Kim, J.K.; Chung, J.K.; Lee, H.H. Molecular cloning, expression, and characterization of cathepsin L from mud loach (Misgurnus mizolepis) (2010), Appl. Biochem. Biotechnol., 162, 1858-1871.
[Fortenberry 2010] Fortenberry, Y.M.; Brandal, S.; Bialas, R.C.; Church, F.C. Protein C inhibitor regulates both cathepsin L activity and cell-mediated tumor cell migration (2010), Biochim. Biophys. Acta, 1800, 580-590.
[Leto 2010] Leto, G.; Sepporta, M.V.; Crescimanno, M.; Flandina, C.; Tumminello, F.M. Cathepsin L in metastatic bone disease: therapeutic implications (2010), Biol. Chem., 391, 655-664.
[Klose 2010] Klose, A.; Wilbrand-Hennes, A.; Brinckmann, J.; Hunzelmann, N. Alternate trafficking of cathepsin L in dermal fibroblasts induced by UVA radiation (2010), Exp. Dermatol., 19, e117-e123.
[Cardenas-Lopez 2009] Cardenas-Lopez, J.; Haard, N. Identification of a cysteine proteinase from Jumbo squid (Dosidicus gigas) hepatopancreas as cathepsin L (2009), Food Chem., 112, 442-447.
[Puchi 2010] Puchi, M.; Garcia-Huidobro, J.; Cordova, C.; Aguilar, R.; Dufey, E.; Imschenetzky, M.; Bustos, P.; Morin, V. A new nuclear protease with cathepsin L properties is present in Hela and Caco-2 cells (2010), J. Cell. Biochem., 111, 1099-1106.
[Beinfeld 2009] Beinfeld, M.C.; Funkelstein, L.; Foulon, T.; Cadel, S.; Kitagawa, K.; Toneff, T.; Reinheckel, T.; Peters, C.; Hook, V. Cathepsin L plays a major role in cholecystokinin production in mouse brain cortex and in pituitary AtT-20 cells: protease gene knockout and inhibitor studies (2009), Peptides, 30, 1882-1891.
[Norbury 2011] Norbury, L.J.; Beckham, S.; Pike, R.N.; Grams, R.; Spithill, T.W.; Fecondo, J.V.; Smooker, P.M. Adult and juvenile Fasciola cathepsin L proteases: different enzymes for different roles (2011), Biochimie, 93, 604-611.
[Adams-Cioaba 2011] Adams-Cioaba, M.A.; Krupa, J.C.; Xu, C.; Mort, J.S.; Min, J. Structural basis for the recognition and cleavage of histone H3 by cathepsin L (2011), Nat. Commun., 2, 197.
[Janoir 2007] Janoir, C.; Pechine, S.; Grosdidier, C.; Collignon, A. Cwp84, a surface-associated protein of Clostridium difficile, is a cysteine protease with degrading activity on extracellular matrix proteins (2007), J. Bacteriol., 189, 7174-7180.
[ChapetonMontes 2011] ChapetonMontes, D.; Candela, T.; Collignon, A.; Janoir, C. Localization of the Clostridium difficile cysteine protease Cwp84 and insights into its maturation process (2011), J. Bacteriol., 193, 5314-5321.
[Sansri 2013] Sansri, V.; Changklungmoa, N.; Chaichanasak, P.; Sobhon, P.; Meemon, K. Molecular cloning, characterization and functional analysis of a novel juvenile-specific cathepsin L of Fasciola gigantica (2013), Acta Trop., 128, 76-84.
[Lee 2012] Lee, A.R.; Bak, H.J.; Kim, N.Y.; Kim, M.S.; Go, H.J.; Han, J.W.; Ahn, S.J.; Park, N.G.; Chung, J.K.; Lee, H.H. Cloning, heterologous expression, and enzymatic characterization of cathepsin L from starfish (Asterina pectinifera) (2012), Biosci. Biotechnol. Biochem., 76, 2342-2346.
[Pietra 2014] Pietra, D.; Borghini, A.; Ricci, C.; Bianucci, A.M. Enzyme kinetics studies on 29-kDa human liver cathepsin L (2014), Chem. Biol. Drug Des., 84, 648-658.
[Hu 2014] Hu, X.; Hu, X.; Hu, B.; Wen, C.; Xie, Y.; Wu, D.; Tao, Z.; Li, A.; Gao, Q. Molecular cloning and characterization of cathepsin L from freshwater mussel, Cristaria plicata (2014), Fish Shellfish Immunol., 40, 446-454.
[Zhong 2012] Zhong, C.; Cai, Q.; Liu, G.; Sun, L.; Hara, K.; Su, W.; Cao, M. Purification and characterisation of cathepsin L from the skeletal muscle of blue scad (Decapterus maruadsi) and comparison of its role with myofibril-bound serine proteinase in the degradation of myofibrillar proteins (2012), Food Chem., 133, 1560-1568.
[Waniek 2012] Waniek, P.; Pacheco Costa, J.; Jansen, A.; Costa, J.; Araujo, C. Cathepsin L of Triatoma brasiliensis (Reduviidae, Triatominae): Sequence characterization, expression pattern and zymography (2012), J. Insect Physiol., 58, 178-187.
[Li 2012] Li, Y.; Huang, Y.; Hu, X.; Liu, X.; Ma, C.; Zhao, J.; Wu, Z.; Xu, J.; Yu, X. 41.5-kDa Cathepsin L protease from Clonorchis sinensis: expression, characterization, and serological reactivity of one excretory-secretory antigen (2012), Parasitol. Res., 111, 673-680.
[Sansri 2015] Sansri, V.; Meemon, K.; Changklungmoa, N.; Kueakhai, P.; Chantree, P.; Chaichanasak, P.; Lorsuwannarat, N.; Itagaki, T.; Sobhon, P. Protection against Fasciola gigantica infection in mice by vaccination with recombinant juvenile-specific cathepsin L (2015), Vaccine, 33, 1596-1601.
[Luo 2019] Luo, H.; Tie, L.; Cao, M.; Hunter, A.K.; Pabst, T.M.; Du, J.; Field, R.; Li, Y.; Wang, W.K. Cathepsin L causes proteolytic cleavage of chinese-hamster-ovary cell expressed proteins during processing and storage identification, characterization, and mitigation (2019), Biotechnol. Prog., 35, e2732 .
[Sosnowski 2016] Sosnowski, P.; Turk, D. Caught in the act the crystal structure of cleaved cathepsin L bound to the active site of cathepsin L (2016), FEBS Lett., 590, 1253-1261 .
[Shen 2015] Shen, J.D.; Cai, Q.F.; Yan, L.J.; Du, C.H.; Liu, G.M.; Su, W.J.; Ke, C.; Cao, M.J. Cathepsin L is an immune-related protein in Pacific abalone (Haliotis discus hannai) - purification and characterization (2015), Fish Shellfish Immunol., 47, 986-995 .
[BRENDA reference 755110] BRENDA reference 755110